BioModels BIOMD0000000690: Thiaville2016 - Folate pathway model (PanB overexpression and THF regulation)

Organism: Escherichia coli
Publication: PMID 27065985

Henry2016 Folate pathway model with induced PanB reaction
This model is described in the article:
Experimental and Metabolic Modeling Evidence for a Folate-Cleaving Side-Activity of Ketopantoate Hydroxymethyltransferase (PanB).
Thiaville JJ, Frelin O, García-Salinas C, Harrison K, Hasnain G, Horenstein NA, Díaz de la Garza RI, Henry CS, Hanson AD, de Crécy-Lagard V.
Front Microbiol 2016; 7: 431
Abstract:
Tetrahydrofolate (THF) and its one-carbon derivatives, collectively termed folates, are essential cofactors, but are inherently unstable. While it is clear that chemical oxidation can cleave folates or damage their pterin precursors, very little is known about enzymatic damage to these molecules or about whether the folate biosynthesis pathway responds adaptively to damage to its end-products. The presence of a duplication of the gene encoding the folate biosynthesis enzyme 6-hydroxymethyl-7,8-dihydropterin pyrophosphokinase (FolK) in many sequenced bacterial genomes combined with a strong chromosomal clustering of the folK gene with panB, encoding the 5,10-methylene-THF-dependent enzyme ketopantoate hydroxymethyltransferase, led us to infer that PanB has a side activity that cleaves 5,10-methylene-THF, yielding a pterin product that is recycled by FolK. Genetic and metabolic analyses of Escherichia coli strains showed that overexpression of PanB leads to accumulation of the likely folate cleavage product 6-hydroxymethylpterin and other pterins in cells and medium, and-unexpectedly-to a 46% increase in total folate content. In silico modeling of the folate biosynthesis pathway showed that these observations are consistent with the in vivo cleavage of 5,10-methylene-THF by a side-activity of PanB, with FolK-mediated recycling of the pterin cleavage product, and with regulation of folate biosynthesis by folates or their damage products.

Compartments: compartment (size 1)

Species
- H2-HMPt: symbol H2_HMPt; initial 3.315e-06; CHEBI:38797; KEGG C01300. 6-hydroxymethyldihydropterin
- ATP: initial 0.0096; fixed; KEGG C00002; CHEBI:15422
- H2-HMPterinPP: symbol H2_HMPterinPP; initial 1e-05; KEGG C01300; GO:0016310; CHEBI:38797. 6-hydroxymethyldihydropterin
- AMP: initial 0.00028; fixed; CHEBI:16027; KEGG C00020
- p-ABA: symbol p_ABA; initial 1e-05; KEGG C00568; CHEBI:17836
- PPi: initial 0.0005; fixed; KEGG C00013
- H2-Pteroate: symbol H2_Pteroate; initial 1e-05; KEGG C00921; CHEBI:38793
- L-Glutamate: symbol L_Glutamate; initial 0.000846; fixed; KEGG C00025; CHEBI:29987
- Phosphate: initial 0.01; fixed; CHEBI:26020
- ADP: initial 0.00056; fixed; CHEBI:16761; KEGG C00008
- DHF: initial 1e-05; KEGG C00415; CHEBI:57451
- L-serine: symbol L_serine; initial 6.8e-05; fixed; CHEBI:17822; KEGG C00065
- Glycine: initial 0.000277; fixed; CHEBI:15428; KEGG C00037
- NADP: initial 9.4e-07; fixed; CHEBI:25523; KEGG C00006
- NADPH: initial 9.4e-07; fixed; KEGG C00005; CHEBI:16474
- THF: initial 0.000169; CHEBI:67016; KEGG C00101
- CH2-THF: symbol CH2_THF; initial 8.47e-05; CHEBI:12071; KEGG C00143

Reactions
1. FolK: ATP + H2-HMPt => AMP + H2-HMPterinPP
   rate = compartment * k1 * ATP * H2_HMPt
   with k1 = 24.8
   UniProt P26281 folK, KEGG R03503
2. FolP: p-ABA + H2-HMPterinPP => PPi + H2-Pteroate
   rate = compartment * k1 * p_ABA * H2_HMPterinPP
   with k1 = 8000
   UniProt P0AC13 folP, KEGG R03067
3. FolC: L-Glutamate + ATP + H2-Pteroate => DHF + ADP + Phosphate
   rate = compartment * k1 * L_Glutamate * ATP * H2_Pteroate
   with k1 = 10029
   UniProt P08192 folC, KEGG R02237
4. GlyA: THF + L-serine <=> CH2-THF + Glycine
   rate = compartment * (k1 * THF * L_serine - k2 * CH2_THF * Glycine)
   with k1 = 4080, k2 = 2000
   UniProt P0A825 glyA, KEGG R00945
5. FolA: DHF + NADPH => NADP + THF
   rate = compartment * k1 * DHF * NADPH
   with k1 = 86170
   UniProt P0ABQ4 folA, KEGG R00939
6. PanB: CH2-THF => H2-HMPt + p-ABA
   rate = compartment * k1 * CH2_THF
   with k1 = 0.008
   UniProt P31057 panB, KEGG R03066
7. p-ABA_production: (nothing) => p-ABA
   rate = compartment * Constant_flux__irreversible(v)
   with v = 2.35e-07
8. H2-HMPt_production: (nothing) => H2-HMPt
   rate = compartment * Constant_flux__irreversible(v)
   with v = 2.35e-07
9. THF_drain: THF => (nothing)
   rate = compartment * Henri_Michaelis_Menten__irreversible__1(Km, THF, V)
   with Km = 0.0001571, V = 1.243e-07
10. CH2-THF_drain: CH2-THF => (nothing)
   rate = compartment * Henri_Michaelis_Menten__irreversible__2(CH2_THF, Km, V)
   with Km = 5.921e-05, V = 1.726e-07

Functions
- Constant_flux__irreversible(v) = v
- Henri_Michaelis_Menten__irreversible__1(Km, THF, V) = V * THF / (Km + THF)
- Henri_Michaelis_Menten__irreversible__2(CH2_THF, Km, V) = V * CH2_THF / (Km + CH2_THF)